EC 4.1.1.17: ornithine decarboxylase (BRENDA) (part 10 of 10)
Reaction: L-ornithine = putrescine + CO2

Protein in Grateloupia imbricata: ODC (C9W982) [Garcia-Jimenez 2009]
Natural substrates and products in Grateloupia imbricata: L-ornithine -> putrescine + CO2 [Garcia-Jimenez 2009]
Cofactors in Grateloupia imbricata: pyridoxal 5'-phosphate [Garcia-Jimenez 2009]
Source tissue in Grateloupia imbricata: thallus [Garcia-Jimenez 2009]
Molecular weight in Grateloupia imbricata: 45970 Da (calculated from amino acid sequence) [Garcia-Jimenez 2009]
Names used in Grateloupia imbricata: ODC [Garcia-Jimenez 2009]

Protein in Urocitellus undulatus: ground squirrel [Logvinovich 2010]
Expression in Urocitellus undulatus: down-regulated (ODC activity in the liver is decreased to 4.9% throughout the hibernation season. ODC activity in the bone marrow and spleen is decreased in torpor (to 22.6% and to 9.4%, respectively) but reaches the summer level in awakened (winter active) animals) [Logvinovich 2010]
Source tissue in Urocitellus undulatus: bone marrow [Logvinovich 2010]; liver [Logvinovich 2010]; spleen [Logvinovich 2010]
Names used in Urocitellus undulatus: ODC [Logvinovich 2010]

Protein in Eimeria tenella: studied in [McCann 1983]
Natural substrates and products in Eimeria tenella: L-Orn -> ? (first step in polyamine biosynthesis) [McCann 1983]
Substrates and products in Eimeria tenella: L-Orn -> Putrescine + CO2 [McCann 1983]
Inhibitors (-) in Eimeria tenella: alpha-DL-difluoromethylornithine (irreversibel) [McCann 1983]; treatment of protozoan diseases by inhibitors of ornithine decarboxylase [McCann 1983]

Protein in Pyrenophora avenae / Pyricularia oryzae: studied in [Havis 1992]
Substrates and products in Pyrenophora avenae / Pyricularia oryzae: L-Orn -> Putrescine + CO2 [Havis 1992]
Inhibitors (-) in Pyrenophora avenae / Pyricularia oryzae: alpha-DL-difluoromethylornithine [Havis 1992]; DL-alpha-Monofluoromethylornithine [Havis 1992]; RR-methyl acetylenic putrescine has no significant effect [Havis 1992]

Protein in Zea mays: studied in [Bernet 1999]
Natural substrates and products in Zea mays: L-ornithine -> putrescine + CO2 (ODC activity increases abruptly in growing callus entire cells after 8 h, no change of activity in chloroplast) [Bernet 1999]
Substrates and products in Zea mays: L-ornithine -> putrescine + CO2 [Bernet 1999]
Localisation in Zea mays: chloroplast [Bernet 1999]
Names used in Zea mays: ODC [Bernet 1999]

Protein in Morganella morganii: two isozymes encoded by genes speC and speF [De Las Rivas 2008]
Natural substrates and products in Morganella morganii: the genes encoding the isozymes are involved in putrescine formation, which is an indicator of food process deterioration [De Las Rivas 2008]
Activators (+) in Morganella morganii: expression of gene speF is ornithine-inducible [De Las Rivas 2008]
Cloning in Morganella morganii: gene speC, DNA and amino acid sequence determination and analysis, speC promoter and speC/speF expression analysis, functional expression in Escherichia coli [De Las Rivas 2008]
Names used in Morganella morganii: ODC [De Las Rivas 2008]

Protein in Raoultella planticola: diverse strains, overview [Walckenaer 2008]
Natural substrates and products in Raoultella planticola: L-ornithine -> putrescine + CO2 [Walckenaer 2008]
Variants in Raoultella planticola: development of the bla gene-based organism identification, confirmed by 16S rDNA and rpoB sequencing, ODC detection provides a reliable Raoultella identification method widely available as not requiring sequencing equipment, overview [Walckenaer 2008]
Cloning in Raoultella planticola: genotyping [Walckenaer 2008]
Names used in Raoultella planticola: ODC [Walckenaer 2008]

Protein in Aedes aegypti / Ancylostoma ceylanicum / Anolis carolinensis / Anopheles gambiae / Aspergillus clavatus / Aspergillus fischeri / Aspergillus fumigatus / Aspergillus terreus / Bos taurus / Botrytis cinerea / Branchiostoma floridae / Caenorhabditis briggsae / Canis lupus familiaris / Ciona intestinalis / Coccidioides immitis / Culex pipiens / Drosophila melanogaster / Dugesia japonica / Fusarium oxysporum / Fusarium verticillioides / Gallus gallus / Gasterosteus aculeatus / Hydra vulgaris / Meyerozyma guilliermondii / Nasonia vitripennis / Parastagonospora nodorum / Petromyzon marinus / Schmidtea mediterranea / Takifugu rubripes / Tetraodon nigroviridis / Uncinocarpus reesii: studied in [Ivanov 2010]
Natural substrates and products in Aedes aegypti / Ancylostoma ceylanicum / Anolis carolinensis / Anopheles gambiae / Aspergillus clavatus / Aspergillus fischeri / Aspergillus fumigatus / Aspergillus terreus / Bos taurus / Botrytis cinerea / Branchiostoma floridae / Caenorhabditis briggsae / Canis lupus familiaris / Ciona intestinalis / Coccidioides immitis / Culex pipiens / Drosophila melanogaster / Dugesia japonica / Fusarium oxysporum / Fusarium verticillioides / Gallus gallus / Gasterosteus aculeatus / Hydra vulgaris / Meyerozyma guilliermondii / Nasonia vitripennis / Parastagonospora nodorum / Petromyzon marinus / Schmidtea mediterranea / Takifugu rubripes / Tetraodon nigroviridis / Uncinocarpus reesii: L-ornithine -> putrescine + CO2 [Ivanov 2010]
Cofactors in Aedes aegypti / Ancylostoma ceylanicum / Anolis carolinensis / Anopheles gambiae / Aspergillus clavatus / Aspergillus fischeri / Aspergillus fumigatus / Aspergillus terreus / Bos taurus / Botrytis cinerea / Branchiostoma floridae / Caenorhabditis briggsae / Canis lupus familiaris / Ciona intestinalis / Coccidioides immitis / Culex pipiens / Drosophila melanogaster / Dugesia japonica / Fusarium oxysporum / Fusarium verticillioides / Gallus gallus / Gasterosteus aculeatus / Hydra vulgaris / Meyerozyma guilliermondii / Nasonia vitripennis / Parastagonospora nodorum / Petromyzon marinus / Schmidtea mediterranea / Takifugu rubripes / Tetraodon nigroviridis / Uncinocarpus reesii: pyridoxal 5'-phosphate (dependent on) [Ivanov 2010]
Activators (+) in Aedes aegypti / Ancylostoma ceylanicum / Anolis carolinensis / Anopheles gambiae / Aspergillus clavatus / Aspergillus fischeri / Aspergillus fumigatus / Aspergillus terreus / Bos taurus / Botrytis cinerea / Branchiostoma floridae / Caenorhabditis briggsae / Canis lupus familiaris / Ciona intestinalis / Coccidioides immitis / Culex pipiens / Drosophila melanogaster / Dugesia japonica / Fusarium oxysporum / Fusarium verticillioides / Gallus gallus / Gasterosteus aculeatus / Hydra vulgaris / Meyerozyma guilliermondii / Nasonia vitripennis / Parastagonospora nodorum / Petromyzon marinus / Schmidtea mediterranea / Takifugu rubripes / Tetraodon nigroviridis / Uncinocarpus reesii: antizyme inhibitors are homologs of ODC that have lost their decarboxylation activity but have retained their ability to bind the ODC inhibitor antizyme, in most cases even more tightly than ODC [Ivanov 2010]
Names used in Aedes aegypti / Ancylostoma ceylanicum / Anolis carolinensis / Anopheles gambiae / Aspergillus clavatus / Aspergillus fischeri / Aspergillus fumigatus / Aspergillus terreus / Bos taurus / Botrytis cinerea / Branchiostoma floridae / Caenorhabditis briggsae / Canis lupus familiaris / Ciona intestinalis / Coccidioides immitis / Culex pipiens / Drosophila melanogaster / Dugesia japonica / Fusarium oxysporum / Fusarium verticillioides / Gallus gallus / Gasterosteus aculeatus / Hydra vulgaris / Meyerozyma guilliermondii / Nasonia vitripennis / Parastagonospora nodorum / Petromyzon marinus / Schmidtea mediterranea / Takifugu rubripes / Tetraodon nigroviridis / Uncinocarpus reesii: ODC [Ivanov 2010]

Protein in Spodoptera litura: D0ENK2 [Choi 2009]
Substrates and products in Spodoptera litura: L-ornithine -> putrescine + CO2 [Choi 2009]
Cofactors in Spodoptera litura: pyridoxal 5'-phosphate [Choi 2009]
Cloning in Spodoptera litura: expressed in a polyamine-deficient strain of Saccharomyces cerevisiae (HNU121) [Choi 2009]
Names used in Spodoptera litura: ODC [Choi 2009]

Protein in Lacticaseibacillus casei ATCC 334: LSEI_1654 (Q038E5) [Romano 2012]
Substrates and products in Lacticaseibacillus casei ATCC 334: L-2,4-diaminobutanoate -> 1,3-diaminopropane + CO2 [Romano 2012]; L-lysine -> 1,5-diaminopentane + CO2 (very low activity) [Romano 2012]; L-ornithine -> putrescine + CO2 (very low activity) [Romano 2012]; no substrate: L-arginine [Romano 2012]

Protein in Lactobacillus gasseri DSM 20243: A0A1V3Y1D0 [Romano 2012]
Substrates and products in Lactobacillus gasseri DSM 20243: L-2,4-diaminobutanoate -> 1,3-diaminopropane + CO2 [Romano 2012]; L-lysine -> 1,5-diaminopentane + CO2 (very low activity) [Romano 2012]; L-ornithine -> putrescine + CO2 [Romano 2012]; no substrate: L-arginine [Romano 2012]

Protein in Oenococcus oeni IOEB 89006: odc (Q5ZH57) [Romano 2012]
Substrates and products in Oenococcus oeni IOEB 89006: L-2,4-diaminobutanoate -> 1,3-diaminopropane + CO2 [Romano 2012]; L-lysine -> 1,5-diaminopentane + CO2 [Romano 2012]; L-ornithine -> putrescine + CO2 [Romano 2012]; no substrate: L-arginine [Romano 2012]

Protein in Uromyces viciae-fabae: studied in [Havis 1992]
Substrates and products in Uromyces viciae-fabae: L-Orn -> Putrescine + CO2 [Havis 1992]
Inhibitors (-) in Uromyces viciae-fabae: alpha-DL-difluoromethylornithine [Havis 1992]; DL-alpha-Monofluoromethylornithine [Havis 1992]

Organism in unnamed organism: no activity in Marinovum algicola [Lafay 1995]; no activity in Marinovum algicola ATCC 51442 [Lafay 1995]; no activity in Phaeobacter gallaeciensis BS107 [Ruiz-Ponte 1998]; no activity in Loktanella hongkongensis [Lau 2004]

Protein in Selenomonas ruminantium: studied in [Yamaguchi 2008]
Natural substrates and products in Selenomonas ruminantium: degradation of lysine/ornithine decarboxylase by ATP-requiring protease(s) is accelerated by the binding of P22, which is a ribosomal protein of this strain, binding and activity analysis of wild-type and mutant P22s, segments A and B in P22 are crucial for P22 binding to LDC/ODC, overview [Yamaguchi 2008]
Names used in Selenomonas ruminantium: LDC/ODC [Yamaguchi 2008]; lysine/ornithine decarboxylase [Yamaguchi 2008]

Protein in Plasmodium falciparum FCR 3TC: studied in [Assaraf 1988]
Natural substrates and products in Plasmodium falciparum FCR 3TC: L-Orn -> ? (key enzyme in polyamine metabolism) [Assaraf 1988]
Substrates and products in Plasmodium falciparum FCR 3TC: L-Orn -> Putrescine + CO2 [Assaraf 1988]

Protein in Phytomonas sp. T274: studied in [Persson 2007]
Natural substrates and products in Phytomonas sp. T274: L-ornithine -> putrescine + CO2 (ODC is a key enzyme in the polyamine biosynthetic pathway) [Persson 2007]
Substrates and products in Phytomonas sp. T274: L-ornithine -> putrescine + CO2 [Persson 2007]

Protein in Serratia liquefaciens IFI65: speF (A4Q8H0) (isolated from a spoiled Spanish dry-cured ham, gene speF) [De Las Rivas 2007]
Natural substrates and products in Serratia liquefaciens IFI65: L-ornithine -> putrescine + CO2 (the enzyme is involved in the polyamine pathway) [De Las Rivas 2007]
Substrates and products in Serratia liquefaciens IFI65: L-ornithine -> putrescine + CO2 [De Las Rivas 2007]

Protein in Staphylococcus pseudolugdunensis: PTA-7961 [Tang 2008]
Substrates and products in Staphylococcus pseudolugdunensis: the enzyme shows ODC activity [Tang 2008]
Cloning in Staphylococcus pseudolugdunensis: DNA and amino acid sequence determination and analysis, phylogenetic analysis [Tang 2008]

Protein in Leishmania donovani LdBob: studied in [Boitz 2009]
Natural substrates and products in Leishmania donovani LdBob: L-ornithine -> putrescine + CO2 (rate-limiting enzyme in polyamine biosynthesis. ODC is an essential cellular determinant necessary for the viability and growth of both Leishmania donovani promastigotes and amastigotes) [Boitz 2009]
Substrates and products in Leishmania donovani LdBob: L-ornithine -> putrescine + CO2 [Boitz 2009]

Protein in Oncorhynchus mykiss: C7BBC1 [Tuziak 2009]
Natural substrates and products in Oncorhynchus mykiss: L-ornithine -> putrescine + CO2 [Tuziak 2009]
Names used in Oncorhynchus mykiss: ODC [Tuziak 2009]

Protein in Malus domestica: pMdODC (Q5R1Y4) (low expression level of enzyme) [Hao 2005]
Inhibitors (-) in Malus domestica: not inhibitory: alpha-difluoromethylornithine [Hao 2005]

Protein in Mus musculus FVB/N: K6/ODC mice [Chen 2006a]
Natural substrates and products in Mus musculus FVB/N: L-ornithine -> putrescine + CO2 [Chen 2006a]

Protein in Staphylococcus pseudolugdunensis B006: PTA-7961 [Tang 2008]
Substrates and products in Staphylococcus pseudolugdunensis B006: the enzyme shows ODC activity [Tang 2008]

Protein in Entamoeba histolytica HM 1:IMSS: strain HM1: IMSS [Rosas-Arreguin 2008]
Natural substrates and products in Entamoeba histolytica HM 1:IMSS: L-ornithine -> putrescine + CO2 [Rosas-Arreguin 2008]

Protein in Shimia aestuarii: JC2049 [Lee 2007]
Names used in Shimia aestuarii: ornithine decarboxylase [Lee 2007]

Protein in Phytomonas sp. Jma: studied in [Marcora 2010]
Substrates and products in Phytomonas sp. Jma: L-ornithine -> putrescine + CO2 [Marcora 2010]

Protein in Saccharomyces cerevisiae WDHT668: studied in [Fogle 2011]
Substrates and products in Saccharomyces cerevisiae WDHT668: L-ornithine -> putrescine + CO2 [Fogle 2011]

Protein in Mus musculus C57BL/6: Odc1 (P00860) [Hayes 2014]
Natural substrates and products in Mus musculus C57BL/6: L-ornithine -> putrescine + CO2 [Hayes 2014]

Protein in Rattus norvegicus Wistar: Odc1 (P09057) [Ohtake 2008b, Ehrnstroem 2008b]
Natural substrates and products in Rattus norvegicus Wistar: L-ornithine -> putrescine + CO2 [Ohtake 2008b, Ehrnstroem 2008b]

Protein in Leishmania guyanensis BR/1985/M9945: A0A1E1IR91 (i.e. Vianna guyanensis) [Fonseca 2017]
Natural substrates and products in Leishmania guyanensis BR/1985/M9945: L-ornithine -> putrescine + CO2 [Fonseca 2017]

Protein in Mus musculus C57BL/6J: Odc1 (P00860) [Chen 2006b]
Natural substrates and products in Mus musculus C57BL/6J: L-ornithine -> putrescine + CO2 [Chen 2006b]

Protein in Ovis aries Rambouillet: W5Q1G7 [Lenis 2018]
Natural substrates and products in Ovis aries Rambouillet: L-ornithine -> putrescine + CO2 [Lenis 2018]

Protein in Saccharomyces cerevisiae BY4741: SPE1 (P08432) (from strain ATCC 204508 / S288c) [Porat 2008b]
Natural substrates and products in Saccharomyces cerevisiae BY4741: L-ornithine -> putrescine + CO2 [Porat 2008b]

Protein in Chlamydomonas reinhardtii CC-125: CHLRE_03g159500v5 (A8J7E8) (and CC-406 cell-wall mutant) [Tassoni 2018]
Natural substrates and products in Chlamydomonas reinhardtii CC-125: L-ornithine -> putrescine + CO2 [Tassoni 2018]

Protein in Mus musculus C57/BL6: studied in [Gamat 2015]
Natural substrates and products in Mus musculus C57/BL6: L-ornithine -> putrescine + CO2 [Gamat 2015]

Protein in no activity in Thalassobius mediterraneus / no activity in Thalassobius mediterraneus XSM19 / no activity in Thalassococcus halodurans / no activity in Thalassococcus halodurans UST050418-052: studied in [Lee 2007]

Protein in Shimia aestuarii JC2049: JC2049 [Lee 2007]

Protein in no activity in Raoultella ornithinolytica: studied in [Walckenaer 2008]

References:
[McCann 1983] McCann, P.P.; Bacchi, C.J.; Hanson, W.L.; Nathan, H.C.; Hutner, S.H.; Sjoerdsma, A. Methods for the study of the treatment of protozoan diseases by inhibitors of ornithine decarboxylase (1983), Methods Enzymol., 94, 209-213.
[Assaraf 1988] Assaraf, Y.G.; Kahana, C.; Spira, D.T.; Bachrach, U. Plasmodium falciparum: purification, properties, and immunochemical study of ornithine decarboxylase, the key enzyme in polyamine biosynthesis (1988), Exp. Parasitol., 67, 20-30.
[Havis 1992] Havis, N.D.; Walters, D.R. In vitro effects of the polyamine biosynthesis inhibitor, alpha-difluoromethylornithine, on ornithine decarboxylase activities from three plant pathogenic fungi (1992), Lett. Appl. Microbiol., 14, 244-246.
[Bernet 1999] Bernet, E.; Claparols, I.; Dondini, L.; Santos, M.A.; Serafini-Fracassini, D.; Torne, J.M. Changes in polyamine content, arginine and ornithine decarboxylases and transglutaminase activities during light/dark phases (of initial differentiation) in maize calluses and their chloroplasts (1999), Plant Physiol. Biochem., 37, 899-909.
[Hao 2005] Hao, Y.J.; Kitashiba, H.; Honda, C.; Nada, K.; Moriguchi, T. Expression of arginine decarboxylase and ornithine decarboxylase genes in apple cells and stressed shoots (2005), J. Exp. Bot., 56, 1105-1115.
[Persson 2007] Persson, L. Ornithine decarboxylase and S-adenosylmethionine decarboxylase in trypanosomatids (2007), Biochem. Soc. Trans., 35, 314-317.
[Chen 2006a] Chen, Y.; Weeks, R.S.; Burns, M.R.; Boorman, D.W.; Klein-Szanto, A.; OBrien, T.G. Combination therapy with 2-difluoromethylornithine and a polyamine transport inhibitor against murine squamous cell carcinoma (2006), Int. J. Cancer, 118, 2344-2349.
[De Las Rivas 2007] De Las Rivas, B.; Carrascosa, A.V.; Munoz, R. Gene cloning, expression, and functional characterization of an ornithine decarboxylase protein from Serratia liquefaciens IFI65 (2007), J. Microbiol. Biotechnol., 17, 408-413.
[Tang 2008] Tang, Y.W.; Han, J.; McCormac, M.A.; Li, H.; Stratton, C.W. Staphylococcus pseudolugdunensis sp. nov., a pyrrolidonyl arylamidase/ornithine decarboxylase-positive bacterium isolated from blood cultures (2008), Diagn. Microbiol. Infect. Dis., 60, 351-359.
[Rosas-Arreguin 2008] Rosas-Arreguin, P.; Arteaga-Nieto, P.; Reynoso-Orozco, R.; Villagomez-Castro, J.C.; Sabanero-Lopez, M.; Puebla-Perez, A.M.; Calvo-Mendez, C. Bursera fagaroides, effect of an ethanolic extract on ornithine decarboxylase (ODC) activity in vitro and on the growth of Entamoeba histolytica (2008), Exp. Parasitol., 119, 398-402.
[Boitz 2009] Boitz, J.M.; Yates, P.A.; Kline, C.; Gaur, U.; Wilson, M.E.; Ullman, B.; Roberts, S.C. Leishmania donovani ornithine decarboxylase is indispensable for parasite survival in the mammalian host (2009), Infect. Immun., 77, 756-763.
[Lafay 1995] Lafay, B.; Ruimy, R.; de Traubenberg, C.R.; Breittmayer, V.; Gauthier, M.J.; Christen, R. Roseobacter algicola sp. nov., a new marine bacterium isolated from the phycosphere of the toxin-producing dinoflagellate Prorocentrum lima (1995), Int. J. Syst. Bacteriol., 45, 290-296.
[Ruiz-Ponte 1998] Ruiz-Ponte, C.; Cilia, V.; Lambert, C.; Nicolas, J.L. Roseobacter gallaeciensis sp. nov., a new marine bacterium isolated from rearings and collectors of the scallop Pecten maximus (1998), Int. J. Syst. Bacteriol., 48 Pt 2, 537-542.
[Lau 2004] Lau, S.C.; Tsoi, M.M.; Li, X.; Plakhotnikova, I.; Wu, M.; Wong, P.K.; Qian, P.Y. Loktanella hongkongensis sp. nov., a novel member of the alpha-Proteobacteria originating from marine biofilms in Hong Kong waters (2004), Int. J. Syst. Evol. Microbiol., 54, 2281-2284.
[Lee 2007] Lee, O.O.; Tsoi, M.M.; Li, X.; Wong, P.K.; Qian, P.Y. Thalassococcus halodurans gen. nov., sp. nov., a novel halotolerant member of the Roseobacter clade isolated from the marine sponge Halichondria panicea at Friday Harbor, USA (2007), Int. J. Syst. Evol. Microbiol., 57, 1919-1924.
[Yamaguchi 2008] Yamaguchi, Y.; Takatsuka, Y.; Kamio, Y. Two segments in bacterial antizyme P22 are essential for binding and enhance degradation of lysine/ornithine decarboxylase in Selenomonas ruminantium (2008), J. Bacteriol., 190, 442-446.
[De Las Rivas 2008] De Las Rivas, B.; Gonzalez, R.; Landete, J.M.; Munoz, R. Characterization of a second ornithine decarboxylase isolated from Morganella morganii (2008), J. Food Prot., 71, 657-661.
[Walckenaer 2008] Walckenaer, E.; Leflon-Guibout, V.; Nicolas-Chanoine, M.H. How to identify Raoultella spp. including R. ornithinolytica isolates negative for ornithine decarboxylase? The reliability of the chromosomal bla gene (2008), J. Microbiol. Methods, 75, 405-410.
[Tuziak 2009] Tuziak, S.M.; Moghadam, H.K.; Danzmann, R.G. Genetic mapping of the ornithine decarboxylase (odc) gene complex in rainbow trout (Oncorhynchus mykiss) (2009), Cytogenet. Genome Res., 125, 279-285.
[Marcora 2010] Marcora, M.S.; Cejas, S.; Gonzalez, N.S.; Carrillo, C.; Algranati, I.D. Polyamine biosynthesis in Phytomonas: Biochemical characterization of a very unstable ornithine decarboxylase (2010), Int. J. Parasitol., 40, 1389-1394.
[Ivanov 2010] Ivanov, I.P.; Firth, A.E.; Atkins, J.F. Recurrent emergence of catalytically inactive ornithine decarboxylase homologous forms that likely have regulatory function (2010), J. Mol. Evol., 70, 289-302.
[Garcia-Jimenez 2009] Garcia-Jimenez, P.; Garcia-Maroto, F.; Garrido-Cardenas, J.A.; Ferrandiz, C.; Robaina, R.R. Differential expression of the ornithine decarboxylase gene during carposporogenesis in the thallus of the red seaweed Grateloupia imbricata (Halymeniaceae) (2009), J. Plant Physiol., 166, 1745-1754.
[Choi 2009] Choi, S.Y.; Park, H.Y.; Paek, A.; Kim, G.S.; Jeong, S.E. Insect ornithine decarboxylase (ODC) complements SPE1 knock-out of yeast Saccharomyces cerevisiae (2009), Mol. Cells, 28, 575-581.
[Fogle 2011] Fogle, E.J.; Toney, M.D. Analysis of catalytic determinants of diaminopimelate and ornithine decarboxylases using alternate substrates (2011), Biochim. Biophys. Acta, 1814, 1113-1119.
[Logvinovich 2010] Logvinovich, O.; Aksyonova, G.; Fialkovskaya, L.; Afanasyev, V.; Ignatev, D.; Kolomiytseva, I.; Fesenko, E. Ornithine decarboxylase in the liver, spleen, and bone marrow of ground squirrels Spermophilus undulatus (2010), Dokl. Biochem. Biophys., 433, 216-218.
[Romano 2012] Romano, A.; Trip, H.; Lonvaud-Funel, A.; Lolkema, J.S.; Lucas, P.M. Evidence of two functionally distinct ornithine decarboxylation systems in lactic acid bacteria (2012), Appl. Environ. Microbiol., 78, 1953-1961.
[Hayes 2014] Hayes, C.; DeFeo-Mattox, K.; Woster, P.; Gilmour, S. Elevated ornithine decarboxylase activity promotes skin tumorigenesis by stimulating the recruitment of bulge stem cells but not via toxic polyamine catabolic metabolites (2014), Amino Acids, 46, 543-552 .
[Ohtake 2008b] Ohtake, Y.; Maruko, A.; Ohishi, N.; Kawaguchi, M.; Satoh, T.; Ohkubo, Y. Effect of retinoic acid on transglutaminase and ornithine decarboxylase activities during liver regeneration (2008), Cell Biochem. Funct., 26, 359-365 .
[Fonseca 2017] Fonseca, M.S.; Comini, M.A.; Resende, B.V.; Santi, A.M.; Zoboli, A.P.; Moreira, D.S.; Murta, S.M. Ornithine decarboxylase or gamma-glutamylcysteine synthetase overexpression protects Leishmania (Vianna) guyanensis against antimony (2017), Exp. Parasitol., 175, 36-43 .
[Chen 2006b] Chen, Y.; Weeks, R.S.; Burns, M.R.; Boorman, D.W.; Klein-Szanto, A.; O'Brien, T.G. Combination therapy with 2-difluoromethylornithine and a polyamine transport inhibitor against murine squamous cell carcinoma (2006), Int. J. Cancer, 118, 2344-2349 .
[Ehrnstroem 2008b] Ehrnstroem, R.A.; Bjursten, L.M.; Ljungberg, O.; Veress, B.; Haglund, M.E.; Lindstroem, C.G.; Andersson, T. Dietary supplementation with carbonate increases expression of ornithine decarboxylase and proliferation in gastric mucosa in a rat model of gastric cancer (2008), Int. J. Cancer, 122, 727-733 .
[Lenis 2018] Lenis, Y.Y.; Johnson, G.A.; Wang, X.; Tang, W.W.; Dunlap, K.A.; Satterfield, M.C.; Wu, G.; Hansen, T.R.; Bazer, F.W. Functional roles of ornithine decarboxylase and arginine decarboxylase during the peri-implantation period of pregnancy in sheep (2018), J. Anim. Sci. Biotechnol., 9, 10 .
[Porat 2008b] Porat, Z.; Landau, G.; Bercovich, Z.; Krutauz, D.; Glickman, M.; Kahana, C. Yeast antizyme mediates degradation of yeast ornithine decarboxylase by yeast but not by mammalian proteasome - new insights on yeast antizyme (2008), J. Biol. Chem., 283, 4528-4534 .
[Tassoni 2018] Tassoni, A.; Awad, N.; Griffiths, G. Effect of ornithine decarboxylase and norspermidine in modulating cell division in the green alga Chlamydomonas reinhardtii (2018), Plant Physiol. Biochem., 123, 125-131 .
[Gamat 2015] Gamat, M.; Malinowski, R.L.; Parkhurst, L.J.; Steinke, L.M.; Marker, P.C. Ornithine decarboxylase activity is required for prostatic budding in the developing mouse prostate (2015), PLoS ONE, 10, e0139522 .